L-alanine degradation IV

Organisms with evidence: Klebsiella aerogenes, Bacillus subtilis, Bilophila wadsworthia, Phormidium lapideum
Source: MetaCyc

Reactions in order:
1. L-alanine + H2O + NAD+ <=> pyruvate + ammonium + NADH + H+ (EC 1.4.1.1; ALANINE-DEHYDROGENASE-RXN)
   enzyme: alanine dehydrogenase [Enterobacter aerogenes], encoded by aladh (Q9WX54); inhibited by Cu2+, Hg2+
   enzyme: L-alanine dehydrogenase [Bacillus subtilis], encoded by ald (BSU31930); inhibited by Co2+ (noncompetitive), D-alanine (competitive), Zn2+ (noncompetitive), Cu2+ (noncompetitive), D-homocysteine (competitive), sarcosine (competitive), D-cysteine (competitive), Hg2+ (noncompetitive), Ag2+ (noncompetitive), p-chloromercuribenzoate
   enzyme: L-alanine dehydrogenase, gene not recorded (protein L-alanine dehydrogenase subunit); inhibited by cibacron blue 3GA (competitive)
   enzyme: alanine dehydrogenase [Bilophila wadsworthia], encoded by GI:13661832 (Q9AIK2)
   enzyme: alanine dehydrogenase [Phormidium lapideum], encoded by ald (O52942)

Genes (3): aladh, ald, GI:13661832

Identifier: PWY1-2
Pathway class: L-alanine Degradation
Linked pathways: pyruvate -> pyruvate decarboxylation to acetyl CoA I
Expected taxonomic range: Bacteria; Archaea
